Organism: Schizosaccharomyces pombe
Source: Gene Ontology annotations (PomBase)

Repressed targets (1):
- slp1 (SPAC821.08c), ubiquitin ligase Slp1: target of molecular function inhibitor activity, experiment, during or as part of mitotic spindle assembly checkpoint signaling, PMID 22437499

Protein: mad3
Regulator gene: SPCC1795.01c, mitotic spindle checkpoint protein Mad3
